ERMN: innate immunity interactions
Curated in InnateDB. Organism: Homo sapiens.

- APP interacts with ERMN (physical association). protein array, PMID 21832049